annexin A5
KEGG ortholog K16646
Symbol: ANXA5

Functional classification
  KEGG Orthology (KO) > Brite Hierarchies > Protein families: signaling and cellular processes > Exosome
  KEGG Orthology (KO) > Brite Hierarchies > Protein families: signaling and cellular processes > Glycosaminoglycan binding proteins
  Exosome > Exosomal proteins > Proteins found in most exosomes
  Glycosaminoglycan binding proteins > Heparan sulfate / Heparin > Others

Genes in model organisms
  Homo sapiens (human): ANXA5
  Mus musculus (house mouse): Anxa5
  Rattus norvegicus (rat): Anxa5
  Danio rerio (zebrafish): anxa5b, anxa5a

Cross-references
  GO: 0004859 0005544
  TC: 1.A.31.1.7

References
  Capila I et al. Interaction of heparin with annexin V. FEBS Lett 446:327-30 (1999) doi:10.1016/S0014-5793(99)00245-8
  Maurer-Fogy I et al. Cloning and expression of cDNA for human vascular anticoagulant, a Ca2+-dependent phospholipid-binding protein. Eur J Biochem 174:585-92 (1988) PMID:2455636
